arf1 (ZFIN:ZDB-GENE-010724-5)
Organism: Danio rerio
Type: Gene Ontology causal activity model

Annotated activities:
- arf1 acts causally upstream of or within semicircular canal development [PMID 19320994]